Ethylene Signaling under Stressful Environments: Analyzing Collaborative Knowledge
Ethylene Signaling under Stressful Environments: Analyzing Collaborative Knowledge. Mehar Fatma, et al. Plants (Basel). 2022 Sep;11(17):2211. PMC9460115, F3

Mechanism of the ethylene signaling pathway in plants. Ethylene receptors ETHYLENE RESPONSE1 (ETR1), ETR2, ETHYLENE RESPONSE SENSOR1 (ERS1), ERS2, and ETHYLENE INSENSITIVE4 (EIN4) are present on the endoplasmic reticulum (ER) membrane. In the absence of ethylene, ethylene receptors activate the CONSTITUTIVE TRIPLE RESPONSE1 (CTR1) protein kinase, which, in turn, phosphorylates the C-terminal end of EIN2 (EIN2-CEND) and turns off EIN2’s function. In the cytosol, the m-RNA F-box proteins EBF1 and EBF2 (EBF1/2) are translated and target the transcription regulation of ethylene signaling. ETHYLENE INSENSITIVE3/ETHYLENE INSENSITIVE3-LIKE 1 (EIN3/EIL1), functioning in the proteasome for protein turnover, is degraded in the nucleus, thus preventing ethylene responses. When ethylene is available, ethylene receptors no longer activate CTR1, dephosphorylate EIN2, and cleave, thus releasing EIN2-CEND, which functions in the cytoplasm and nucleus. In the cytoplasm, one fate of EIN2-CEND is to bind the RNAs for EBF1 and EBF2, become sequestered in processing bodies (P-bodies), and inhibit their translation. The other fate of EIN2-CEND is that it shuttles into the nucleus and directly or indirectly potentiates the activity of EIN3 and EIL1 via EIN2 nuclear-associated protein 1 (ENAP1). In the nucleus, EIN3/EIL1 regulates the transcriptional cascade involving transcriptional factors.

Text mining of the figure suggests these Homo sapiens genes: EBF2, EBF1, CELF3, MECR, CALCR, SLC31A1, CCDC174, PSMA1, PSMA2, PSMA3, PSMA4, PSMA5, PSMA6, PSMA7, PSMA8, PSMB1, PSMB10, PSMB2, PSMB3, PSMB4, PSMB5, PSMB6, PSMB7, PSMB8, PSMB9, PSMC1, PSMC2, PSMC3, PSMC4, PSMC5, PSMC6, PSMD1, PSMD10, PSMD11, PSMD12, PSMD13, PSMD14, PSMD2, PSMD3, PSMD4, PSMD5, PSMD6, PSMD7, PSMD8, PSMD9, PSME1, PSME2, PSME3, PSMF1, SEM1, USP5, ERF, ETF1, ERVK-8, ERVK-10, ERVK-9, ERVK-21, ERVK-18, ERVK-25, ERVK-24, ERVK-19
